MNXR172735: reaction in the MetaNetX namespace

Reaction: Prostaglandin E2 receptor + prostaglandin E2 = Receptor-ligand complex
Not balanced or not checked.
Compounds:
- Prostaglandin E2 receptor (MNXM1100136; sabiorkM:30892)
- prostaglandin E2 (MNXM661; chebi:606564), C20H31O5, charge -1, SMILES CCCCC[C@H](O)/C=C/[C@H]1[C@H](O)CC(=O)[C@@H]1C/C=C\CCCC(=O)[O-]
- Receptor-ligand complex (MNXM162321; sabiorkM:29033)

The same reaction in each source database:
- SABIO-RK 14929: Prostaglandin E2 + Prostaglandin E2 receptor = Receptor-ligand complex
